One subsystem of Casini2022 - Methanothermobacter marburgensis Marburg (BioModels MODEL2211290003), a genome-scale metabolic model of Methanothermobacter marburgensis str. Marburg: 2 reactions.

1. Pfl: Pyruvate formate lyase, EC 2.3.1.54
   Coenzyme A, CoA-SH + Pyruvate → Acetyl-CoA + formate  (cytosol)

2. Pfl: Pyruvate formate lyase w/ SAM (sum), EC 2.3.1.54
   Coenzyme A, CoA-SH + Pyruvate + S-Adenosyl-L-methionine, SAM + reduced ferredoxin + Intracellular proton, H+_c ⇌ Acetyl-CoA + formate + L-Methionine + 5'-Deoxyadenosine, 5'-da + oxidized ferredoxin  (cytosol)

Subsystem: Purine Biosynthesis, Pyruvate Metabolism